A biochemical reaction

## Equation
2-Hydroxyisobutanoyl-CoA <=> (S)-3-Hydroxybutanoyl-CoA

## Compounds
(S)-3-Hydroxybutanoyl-CoA (C01144, C25H42N7O18P3S)
2-Hydroxyisobutanoyl-CoA (C21287, C25H42N7O18P3S)

## Substrate-product pairs
(S)-3-Hydroxybutanoyl-CoA / 2-Hydroxyisobutanoyl-CoA (RC03418)

Name of this reaction: 2-hydroxy-2-methylpropanoyl-CoA CoA-carbonylmutase
KEGG reaction R11334

## Enzymes
2-hydroxyisobutanoyl-CoA mutase (EC 5.4.99.64)

## Cross-references
RHEA: 49595
